Pathway figure: Oncogenic pathways activated in T-ALL, the downstream signalling network of interleukin-7 (IL-7), NOTCH1, and polycomb repressor complex 2 (PRC2), and potential therapeutic targets
Paper: The effect of co-occurring lesions on leukaemogenesis and drug response in T-ALL and ETP-ALL. Paniz Tavakoli Shirazi, et al. Br J Cancer. 2020 Feb 18;122(4):455-464. PMC7028932, F2
Possible Homo sapiens genes, matched automatically to the figure's text: NOTCH1, MTOR, EZH2, SUZ12, PTEN, EED, PTPN2, FBXW7

Caption: Overview of oncogenic pathways activated in T-ALL, the downstream signalling network of interleukin-7 (IL-7), NOTCH1, and polycomb repressor complex 2 (PRC2), and potential therapeutic targets. Binding of cytokine to the IL-7 receptor complex results in dimerisation of the receptor complex, which consequently phosphorylates JAK, as the cytokine receptor itself lacks intrinsic biological activity. Activated JAK1 and JAK3 induce phosphorylation of the STAT5 transcription factor, which, following dimerisation, translocates into the nucleus and stimulates gene expression. In addition, JAKs activate other downstream signalling cascades including PI3K–mTOR and RAS, which rationalises the use of combinations of inhibitors to promote cell death. STATs can also bind to the enhancer region of genes and modulate the epigenetic status of genes by depositing activating or repressive epigenetic marks through the direct recruitment of PRC2 members, histone acetyltransferases (HATs) or through regulation of their transcription. Abnormal NOTCH1 signalling can enhance IL-7R signalling. When the NOTCH1 receptor is activated in response to Delta-Serrate-Lag2 (DSL) ligand, signalling is then mediated by intracellular NOTCH1 (ICN), which functions as a transcription factor. Translocation of ICN to the nucleus and recruitment of co-activators subsequently activates downstream gene expression. Lightning bolts represent the proteins that are mutated in T-ALL. Red proteins are pathway regulators. Potential inhibitors of the proteins and pathways are indicated. BET Bromodomain and Extra-Terminal motif, HAT histone acetyltransferase, HDACi histone deacetylase inhibitor.
